Necroptosis and Alzheimer’s Disease: Pathogenic Mechanisms and Therapeutic Opportunities
Necroptosis and Alzheimer’s Disease: Pathogenic Mechanisms and Therapeutic Opportunities. Ruxin Zhang, et al. J Alzheimers Dis. 2023;94(Suppl 1):S367-S386. PMC10473100, F1

Activated pathway of necroptosis. TNF signaling: Upon stimulation by TNFα, TNFR1 interacts with TNFR1 DD to recruit cellular inhibitor of apoptosis proteins (cIAP), RIPK1, TNF receptor associated factor (TRAF), and TNF receptor-associated death domain (TRADD) to the intracellular portion of TNFR1 to form complex I and activation NF-κB. When the ubiquitination of RIPK1 in complex I is inhibited, RIPK1 dissociates from the cell membrane and recruits TRADD, TRADD-FAS-associated DD protein (FADD) to form complex IIa that activates caspase-8, and leads to apoptosis. When caspase activity is insufficient, RIPK1 and RIPK3 interact through the RIP homology-interacting domain (RHIM) to form RIPK1-RIPK3 necrosomes and phosphorylate RIPK3 (complex IIb). This is followed by p-RIPK3 which can phosphorylate MLKL, facilitating its translocation to the plasma membrane where MLKL leads to cell lysis, resulting in Ca2 + influx, Na+, K+, and Mg2 + efflux, and DAMP release. IFN signaling: Binding of IFN-I to IFNAR1 further leads to PKR necrosome formation by activating the assembly of the ISGF3 complex, which phosphorylates MLKL to form RIPK1-RIPK3-MLKL for necroptosis. TLR signaling: TLR3/4 are activated by their respective ligands, and TLRs can activate necroptosis by recruiting RIPK1-RIPK3-MLKL necrosomes by linking TRIF.

Automatic matches of the figure's words to Homo sapiens gene names (unchecked): STAT1, STAT2, RIPK1, RIPK3, TNF, MLKL, TRADD, FADD, CASP8, TRPM7, MIP, TLR4, MYD88, TLR3
